Organism: Homo sapiens

Regulation collected from pathway and interaction resources:
1. CEBPA (CCAAT/enhancer-binding protein alpha) induces transcription of [this gene product] [TransmiR; PMID 26823765]
2. FOSL1 (Fos-related antigen 1) induces transcription of [this gene product] [TransmiR; PMID 27685628]
3. HNF4A (Hepatocyte nuclear factor 4-alpha) induces transcription of [this gene product] [TransmiR; PMID 23775631]
4. KLF4 (Krueppel-like factor 4) represses transcription of [this gene product] [TransmiR; PMID 24440911]

Target: hsa-miR-134-3p
Identifier: MIMAT0026481